Hh signaling pathway and RUSKI Hhat inhibitors
Characterization of Hedgehog Acyltransferase Inhibitors Identifies a Small Molecule Probe for Hedgehog Signaling by Cancer Cells. Ursula R. Rodgers, et al. ACS Chem Biol. 2016 Dec 16;11(12):3256-3262. PMC5349656, F1

Hh signaling pathway and RUSKI Hhat inhibitors. (a) Canonical Hh signaling requires production of dually lipidated Shh signaling protein. Shh is C-terminally autocholesterylated and N-terminally palmitoylated by Hhat. Modified Shh is secreted and recognized by its receptor Ptch, which releases inhibition of Smo, thereby triggering downstream target expression under Gli promoter control. (b) Hhat inhibitors used in the current study and their reported IC50 values against recombinant Hhat.

Possible Homo sapiens genes, matched automatically to the figure's text: SCUBE2, SMO, HHAT
